Organism: Homo sapiens

Complexes listed under this subunit:
1. [this subunit] x2 [PDB; PDB:6wfj, PDB:6wev, PDB:6wet, PDB:6wew, PDB:6weu]

Subunit: ENPP1